Complex: High-throughput cluster 189
Organism: Saccharomyces cerevisiae S288C
Source: YHTP2008, clusters from affinity purification and mass spectrometry

Subunits:
1. ECM10
2. PDC6
3. TRX1

Related known complex: LMA1 complex